GJA1
Type: protein
Organism: Homo sapiens
Identifier: P17302
Protein name: Gap junction alpha-1 protein

Curated causal relations that act on it:
1. PTPN2 (Tyrosine-protein phosphatase non-receptor type 2) up-regulates GJA1 by dephosphorylation at Tyr247 (VKGKSDPyHATSGAL), Tyr265 (KDCGSQKyAYFNGCS).
  Evidence (PMID 24849651; Homo sapiens, kidney): Tc-ptp dephosphorylates cx43 residues y247 and y265, dephosphorylation maintained cx43 gap junctions at the plaque and partially reversed the channel closure caused by v-src-mediated phosphorylation of cx43.
2. CSNK1D (Casein kinase I isoform delta) up-regulates the activity of GJA1 by phosphorylation at Ser325 (NRMGQAGsTISNSHA), Ser330 (AGSTISNsHAQPFDF), Ser328 (GQAGSTIsNSHAQPF).
  Evidence (PMID 12270943; Rattus norvegicus, kidney cell line): We have examined the role of casein kinase 1 (CK1) in connexin-43 (Cx43) gap junction assembly. Cellular co-immunoprecipitation experiments and in vitro CK1 phosphorylation reactions indicate that CK1 interacted with and phosphorylated Cx43, initially on serine(s) 325, 328, or 330.  To examine CK1 function, normal rat kidney cells were treated with CKI-7, and Cx43 content was analyzed by Triton X-100 extraction, cell-surface biotinylation, and immunofluorescence. Western blot analysis indicated a slight increase in total Cx43, whereas gap junctional (Triton-insoluble) Cx43 decreased, and non-junctional plasma membrane Cx43 increased (as detected by cell surface biotinylation).
3. PRKCE (Protein kinase C epsilon type) up-regulates GJA1 by phosphorylation at Ser369 (RPSSRASsRASSRPR), Ser373 (RASSRASsRPRPDDL), Ser365 (IVDQRPSsRASSRAS).
  Evidence (PMID 16474210; Homo sapiens): We previously showed that follicle-stimulating hormone (fsh) promoted phosphorylation of cx43 in rat primary granulosa cells. We further identified ser365, ser368, ser369, and ser373 in the carboxy-terminal tail as the major sites of phosphorylation by fsh, and found that the phosphorylation of these residues was essential for channel activity.
4. ERK1/2 (protein family: MAPK3, MAPK1) down-regulates the activity of GJA1 by phosphorylation.
  Evidence (PMID 9535909; Homo sapiens, HeLa cell; inferred from 70% family members): These studies confirm that connexin-43 is a MAP kinase substrate in vivo and that phosphorylation on Ser255, Ser279, and/or Ser282 initiates the down-regulation of gap junctional communication. Studies with connexin-43 mutants suggest that MAP kinase phosphorylation at one or more of the tandem Ser279/Ser282 sites is sufficient to disrupt gap junctional intercellular communication.
5. Gbeta (protein family: GNB5, GNB3, GNB1, GNB2, GNB4) down-regulates the activity of GJA1 by phosphorylation.
  Evidence (PMID 9535909; Homo sapiens, HeLa cell; inferred from 70% family members): These studies confirm that connexin-43 is a MAP kinase substrate in vivo and that phosphorylation on Ser255, Ser279, and/or Ser282 initiates the down-regulation of gap junctional communication. Studies with connexin-43 mutants suggest that MAP kinase phosphorylation at one or more of the tandem Ser279/Ser282 sites is sufficient to disrupt gap junctional intercellular communication.
6. MAPK1 (Mitogen-activated protein kinase 1) down-regulates the activity of GJA1 by phosphorylation at Ser255 (HATSGALsPAKDCGS), Ser279 (SSPTAPLsPMSPPGY), Ser282 (TAPLSPMsPPGYKLV).
  Evidence (PMID 9535909; Homo sapiens, HeLa cell): These studies confirm that connexin-43 is a MAP kinase substrate in vivo and that phosphorylation on Ser255, Ser279, and/or Ser282 initiates the down-regulation of gap junctional communication. Studies with connexin-43 mutants suggest that MAP kinase phosphorylation at one or more of the tandem Ser279/Ser282 sites is sufficient to disrupt gap junctional intercellular communication.
7. MAPK3 (Mitogen-activated protein kinase 3) down-regulates the activity of GJA1 by phosphorylation at Ser255 (HATSGALsPAKDCGS), Ser282 (TAPLSPMsPPGYKLV), Ser279 (SSPTAPLsPMSPPGY).
  Evidence (PMID 9535909; Homo sapiens): These studies confirm that connexin-43 is a MAP kinase substrate in vivo and that phosphorylation on Ser255, Ser279, and/or Ser282 initiates the down-regulation of gap junctional communication. Studies with connexin-43 mutants suggest that MAP kinase phosphorylation at one or more of the tandem Ser279/Ser282 sites is sufficient to disrupt gap junctional intercellular communication.
8. MAPK7 (Mitogen-activated protein kinase 7) down-regulates the activity of GJA1 by phosphorylation at Ser255 (HATSGALsPAKDCGS).
  Evidence (PMID 12637502; Homo sapiens, HEK-293 cell): Activated BMK1 selectively phosphorylates Cx43 on Ser-255 in vitro and in vivo. These data demonstrate that BMK1 kinase activity alone is both a necessary and sufficient component in the mediation of EGF-induced Cx43 Ser-255 phosphorylation and subsequent inhibition of GJC.
9. PRKCA (Protein kinase C alpha type) down-regulates GJA1 by phosphorylation at Ser262 (SPAKDCGsQKYAYFN).
  Evidence (PMID 14702389; Homo sapiens): Using immunoblotting and phosphospecific antibodies we were able to show that serine-262 (s262) on cx43 becomes phosphorylated in response to growth factor or pkc stimulation of cardiomyocytes.In cell-cell contact forming cultures, the s262d mutation reversed while the s262a mutation increased the inhibitory effect of cx43.Phosphorylation at s262, a pkc site that becomes phosphorylated in the cell environment in response to growth factor stimulation, cancels cx43 inhibition only in contact-forming myocytes.
10. PRKCA (Protein kinase C alpha type) down-regulates the activity of GJA1 by phosphorylation at Ser368 (QRPSSRAsSRASSRP).
  Evidence (PMID 10871288; Rattus norvegicus): Phosphorylation of connexin43 on serine368 by protein kinase C regulates gap junctional communication. These data strongly suggest that PKC directly phosphorylates Cx43 on S368 in vivo, which results in a change in single channel behavior that contributes to a decrease in intercellular communication.
11. PRKCB (Protein kinase C beta type) down-regulates the activity of GJA1 by phosphorylation at Ser368 (QRPSSRAsSRASSRP).
  Evidence (PMID 10871288; Rattus norvegicus): Phosphorylation of connexin43 on serine368 by protein kinase C regulates gap junctional communication. These data strongly suggest that PKC directly phosphorylates Cx43 on S368 in vivo, which results in a change in single channel behavior that contributes to a decrease in intercellular communication.
12. PRKCE (Protein kinase C epsilon type) down-regulates the activity of GJA1 by phosphorylation at Ser368 (QRPSSRAsSRASSRP).
  Evidence (PMID 10871288; Rattus norvegicus): Phosphorylation of connexin43 on serine368 by protein kinase C regulates gap junctional communication. These data strongly suggest that PKC directly phosphorylates Cx43 on S368 in vivo, which results in a change in single channel behavior that contributes to a decrease in intercellular communication.
13. PRKCG (Protein kinase C gamma type) down-regulates the activity of GJA1 by phosphorylation at Ser368 (QRPSSRAsSRASSRP).
  Evidence (PMID 10871288; Rattus norvegicus): Phosphorylation of connexin43 on serine368 by protein kinase C regulates gap junctional communication. These data strongly suggest that PKC directly phosphorylates Cx43 on S368 in vivo, which results in a change in single channel behavior that contributes to a decrease in intercellular communication.
14. SRC (Proto-oncogene tyrosine-protein kinase Src) down-regulates GJA1 by phosphorylation at Tyr265 (KDCGSQKyAYFNGCS), Tyr247 (VKGKSDPyHATSGAL).
  Evidence (PMID 16916748; Homo sapiens): The oncogenic tyrosine kinase, v-src, phosphorylates connexin43 (cx43) on y247 and y265 and inhibits cx43 gap junctional communication (gjc), the process of intercellular exchange of ions and metabolites.
15. IRX3 (Iroquois-class homeodomain protein IRX-3) represses the expression of GJA1 by transcriptional regulation.
  Evidence (PMID 21825130; Mus musculus, cardiomyocyte cell line): Irx3 directly represses Cx43 transcription